Pathway figure: ac4C formation and regulatory machinery across organisms
Paper: The NAT10/ac4C axis: a central nexus linking RNA acetylation to immunometabolic signaling in disease. Caiyun Shang, et al. Cell Commun Signal. 2026;24(NA). PMC13088626, F1

Caption: ac4C formation and regulatory machinery across organisms. A Schematic of the chemical reaction generating ac4C, in which an acetyl group from acetyl-CoA is transferred to the N4 position of cytidine in an ATP-dependent manner. B Overview of the ac4C pathway in prokaryotes and eukaryotes, showing known “writers” (e.g., NAT10 in higher eukaryotes, Kre33 in yeast, TmcA in bacteria) and reported or putative “erasers,” “readers,” and adapter proteins
